ERLIN1 (Homo sapiens): relations recorded in Comparative Toxicogenomics Database
This database curates links between chemicals and genes. Its gene-to-gene pairs are inferred by rule, often only because both genes are linked to the same chemical, so the cited papers may not show a direct effect.

ERLIN1 has its expression controlled by TNF [PMID 30547786].
ERLIN1 has its state changed by CXCL8 [PMID 25435355, 28238931]; HSPA1A [PMID 25435355, 31730894].
ERLIN1 is affected by 4,4'-sulfonyldiphenol [PMID 34186270]; Bisphenol B [PMID 34186270]; CGP 52608 [PMID 28238834]; aflatoxin B1 [PMID 21632981]; all-trans-retinoic acid [PMID 33167477]; aristolochic acid A [PMID 33212167]; benzo[a]pyrene [PMID 21632981, 25435355, 27901495]; bisphenol A [PMID 29275510, 34186270]; bisphenol F [PMID 34186270]; copper(II) sulfate [PMID 19549813]; diethylstilbestrol [PMID 36621641]; disodium selenite [PMID 18175754]; doxorubicin [PMID 29803840]; hexadecanoic acid [PMID 30547786]; hydrogen peroxide [PMID 18951874]; ivermectin [PMID 32959892]; nickel atom [PMID 23195993]; oleic acid [PMID 30547786]; silicon dioxide [PMID 25351596]; theophylline [PMID 18951874]; trichostatin A [PMID 24935251]; urethane [PMID 28818685]; valproic acid [PMID 17963808, 25979313]; zoledronic acid [PMID 20977926].
ERLIN1 is in a complex with RORA.